CLEC1B (C-type lectin domain family 1 member B)
Homo sapiens, PhosphoSitePlus regulatory sites

Protein type: Membrane protein, integral; Receptor, misc.
UniProt: Q9P126

Modified sites with a known effect (1):
- Y7 phosphorylation: _MQDEDGyITLNIKT | function: molecular association, regulation; activity, inhibited | protein binding: Syk (induced) | note: Clec1b Y7F mutant has an inhibitory effect on signaling by wt Clec1b | PMID 20154219
